# CENPX
Type: protein
Organism: Homo sapiens
Identifier: A8MT69
Protein name: Centromere protein X

Targets:
- CENPX up-regulates FANCM by binding. PMID 20347429
- CENPX is a component of CCAN complex (complex). PMID 18007590